One subsystem of OptFlux repository model iBif452, a genome-scale metabolic model of an organism that the file does not name: 10 reactions and 8 genes.

- Citrate_C6H8O7 ⇌ H2O_H2O + cis-Aconitate_C6H6O6 in the cytosol. aconitase (half-reaction A, Citrate hydro-lyase) (EC 4.2.1.3), encoded by BIFADO_02149.
- H2O_H2O + cis-Aconitate_C6H6O6 ⇌ Isocitrate_C6H8O7 in the cytosol. aconitase (half-reaction B, Isocitrate hydro-lyase) (EC 4.2.1.3), encoded by BIFADO_02149.
- NADP+_C21H28N7O17P3 + Isocitrate_C6H8O7 ⇌ CO2_CO2 + NADPH_C21H30N7O17P3 + 2-Oxoglutarate_C5H6O5 in the cytosol. isocitrate dehydrogenase (NADP) (EC 1.1.1.42), encoded by BIFADO_01225.
- NAD+_C21H27N7O14P2 + 2-Oxoglutarate_C5H6O5 + Coenzyme A_C21H36N7O16P3S → CO2_CO2 + NADH_C21H29N7O14P2 + Succinyl-CoA_C25H40N7O19P3S in the cytosol. 2-Oxogluterate dehydrogenase (EC 1.2.1.52, 1.2.4.2, 1.8.1.4), encoded by BIFADO_01971.
- Succinate_C4H6O4 + NAD+_C21H27N7O14P2 ⇌ H+ + NADH_C21H29N7O14P2 + Fumarate_C4H4O4 in the cytosol. succinate dehydrogenase (EC 1.3.99.1), encoded by BIFADO_00913 and BIFADO_00914.
- Fumarate_C4H4O4 + Menaquinol 8_C51H74O2 → Succinate_C4H6O4 + Menaquinone 8_C51H72O2 in the cytosol. fumarate reductase (EC 1.3.99.1), encoded by BIFADO_00913 and BIFADO_00914.
- Succinate_C4H6O4 + Ubiquinone-8_C49H74O4 → Fumarate_C4H4O4 + Ubiquinol-8_C49H76O4 in the cytosol. succinate dehydrogenase (irreversible) (EC 1.3.99.1), encoded by BIFADO_00913 and BIFADO_00914.
- Fumarate_C4H4O4 + 2-Demethylmenaquinol 8_C50H72O2 → Succinate_C4H6O4 + 2-Demethylmenaquinone 8_C50H70O2 in the cytosol. fumarate reductase (EC 1.3.99.1), encoded by BIFADO_00913 and BIFADO_00914.
- ATP_C10H16N5O13P3 + Succinate_C4H6O4 + Coenzyme A_C21H36N7O16P3S ⇌ ADP_C10H15N5O10P2 + Phosphate_H3O4P + Succinyl-CoA_C25H40N7O19P3S in the cytosol. succinyl-CoA synthetase (ADP-forming) (EC 6.2.1.5), encoded by BIFADO_01190 and BIFADO_01191.
- H2O_H2O + Acetyl-CoA_C23H38N7O17P3S + Oxaloacetate_C4H4O5 → H+ + Citrate_C6H8O7 + Coenzyme A_C21H36N7O16P3S in the cytosol. citrate synthase (EC 2.3.3.1), encoded by BIFADO_00740.

Genes: BIFADO_02149, BIFADO_01971, BIFADO_00740, BIFADO_01225, BIFADO_00913, BIFADO_00914, BIFADO_01190, BIFADO_01191

Subsystem: TCA cycle I (prokaryotic)